Kinetic measurements of one enzymatic reaction
Neurospora crassa: nitronate monooxygenase (EC 1.13.12.16), ncd-2 (Q01284). Source: Involvement of a flavosemiquinone in the enzymatic oxidation of nitroalkanes catalyzed by 2-nitropropane dioxygenase (PMID 15582992).
  - forward direction
  - forward direction; rate law Sequential; recombinant; pH 8, 30 °C; kcat/Km(Ethyl nitronate) 1.69e+04 ± 30 M^-1 s^-1, kcat/Km(O2) 2.4e+07 ± 1e+06 M^-1 s^-1, Km(O2) 2.4e-06 ± 1e-07 M, kcat 57 ± 1 s^-1, Km(Ethyl nitronate) 0.0034 ± 0.0001 M, Ki(Ethyl nitronate) 0.019 ± 0.001 M
  - forward direction; rate law Michaelis-Menten; recombinant; pH 8, 30 °C; Km(Ethyl nitronate) 0.0031 ± 0.0004 M, kcat/Km(Ethyl nitronate) 1.65e+04 ± 2300 M^-1 s^-1, kcat 51 ± 3 s^-1

Reaction: O2 + 2 Ethyl nitronate <-> 2 Acetaldehyde + 2 Nitrite (SABIO-RK)
MetaNetX Reaction: MNXR133900